Riboflavin biosynthesis in Coxiella burnetii (strain CbuG_Q212) (Coxiella burnetii (strain Q212))

Class: Cofactor biosynthesis

Sub-pathway: riboflavin from 2-hydroxy-3-oxobutyl phosphate and 5-amino-6-(D-ribitylamino)uracil
Step 1 of 2: 6,7-dimethyl-8-ribityllumazine synthase, gene ribH (CbuG_1356), UniProt B6J134, EC 2.5.1.78
  (2S)-2-hydroxy-3-oxobutyl phosphate + 5-amino-6-(D-ribitylamino)uracil = 6,7-dimethyl-8-(1-D-ribityl)lumazine + phosphate + 2 H2O + H(+) [RHEA:26152]
  Function: Catalyzes the formation of 6,7-dimethyl-8-ribityllumazine by condensation of 5-amino-6-(D-ribitylamino)uracil with 3,4-dihydroxy-2-butanone 4-phosphate. This is the penultimate step in the biosynthesis of riboflavin.
  Evidence for the pathway: by sequence model
